Lysosomal oligosaccharide catabolism (SBML model, repository nanni25/Parameter-Estimation-in-Dynamical-Systems)

Organism: Homo sapiens
Publication: PMID 26206502, PMID 2531691, PMID 15647514
Annotated as: Reactome R-HSA-8853383, GO:0009313

N-Glycosylation is one of the most common co- and posttranslational modifications of eukaryotic proteins occurring in the ER lumen. N-glycosylation plays pivotal roles in protein folding and intra- or inter-cellular trafficking of N-glycosylated proteins. Quality control mechanisms in the ER sift out incorrectly-folded proteins from correctly-folded proteins, the former then destined for degradation. Incorrectly-folded N-glycans are exported to the cytosol where the process of degradation begins. Once the unfolded protein is cleaved from the oligosaccharide (forming free oligosaccharides, fOS), step-wise degradation of mannose moieties, both in the cytosol (Suzuki and Harada 2014) and then in the lysosome (Aronson and Kuranda 1989, Winchester 2005), results in complete degradation. Breakdown must be complete to avoid lysosomal storage diseases that occur when fragments as small as dimers are left undigested.

Compartments: cytosol GO:0005829; lysosomal lumen GO:0043202

Species
- H2O [cytosol] [cytosol]: symbol species_29356; Reactome R-ALL-29356. Derived from a Reactome SimpleEntity. This is a small compound
- MAN2B2:Zn2+ [lysosomal lumen] [lysosomal lumen]: symbol species_6799591; Reactome R-HSA-6799591; UniProt Q9Y2E5 MAN2B2; Reactome R-MMU-6799591; Reactome R-BTA-6799591; Reactome R-SSC-6799591; Reactome R-DRE-6799591; Reactome R-XTR-6799591; Reactome R-GGA-6799591. Derived from a Reactome Complex. Here is Reactomes nested structure for this complex: (29105, Q9Y2E5). Reactome uses a nested structure for complexes, which cannot be fully represented in SBML Level 3 Version 1 core
- alpha-D-Man-(1->3)-[alpha-D-Man-(1->3)-[alpha-D-Man-(1->6)]-alpha-D-Man-(1->6)]-beta-D-Man-(1->4)-beta-D-GlcNAc [lysosomal lumen] [lysosomal lumen]: symbol species_8853396; Reactome R-ALL-8853396. Derived from a Reactome SimpleEntity. This is a small compound
- Man [lysosomal lumen] [lysosomal lumen]: symbol species_6799594; Reactome R-ALL-6799594. Derived from a Reactome SimpleEntity. This is a small compound
- GlcNAc [lysosomal lumen] [lysosomal lumen]: symbol species_1678743; Reactome R-ALL-1678743. Derived from a Reactome SimpleEntity. This is a small compound
- Man [cytosol] [cytosol]: symbol species_429579; Reactome R-ALL-429579. Derived from a Reactome SimpleEntity. This is a small compound
- alpha-D-Man-(1->2)-alpha-D-Man-(1->2)-alpha-D-Man-(1->3)-[alpha-D-Man-(1->2)-alpha-D-Man-(1->3)-[alpha-D-Man-(1->2)-alpha-D-Man-(1->6)]-alpha-D-Man-(1->6)]-beta-D-Man-(1->4)-beta-D-GlcNAc [cytosol] [cytosol]: symbol species_6799540; Reactome R-ALL-6799540. Derived from a Reactome SimpleEntity. This is a small compound
- MAN2B1:Zn2+ [lysosomal lumen] [lysosomal lumen]: symbol species_8853668; Reactome R-HSA-8853668; UniProt O00754 MAN2B1; Reactome R-MMU-8853668; Reactome R-RNO-8853668; Reactome R-CFA-8853668; Reactome R-BTA-8853668; Reactome R-SSC-8853668; Reactome R-XTR-8853668. Derived from a Reactome Complex. Here is Reactomes nested structure for this complex: (29105, O00754). Reactome uses a nested structure for complexes, which cannot be fully represented in SBML Level 3 Version 1 core
- alpha-D-Man-(1->3)-[alpha-D-Man-(1->6)]-beta-D-Man-(1->4)-beta-D-GlcNAc [lysosomal lumen] [lysosomal lumen]: symbol species_6799577; Reactome R-ALL-6799577. Derived from a Reactome SimpleEntity. This is a small compound
- MAN2C1:Zn2+ [cytosol] [cytosol]: symbol species_6799546; Reactome R-HSA-6799546; UniProt Q9NTJ4 MAN2C1; Reactome R-MMU-6799546; Reactome R-RNO-6799546; Reactome R-CFA-6799546; Reactome R-BTA-6799546; Reactome R-SSC-6799546; Reactome R-XTR-6799546. Derived from a Reactome Complex. Here is Reactomes nested structure for this complex: (Q9NTJ4, 29105). Reactome uses a nested structure for complexes, which cannot be fully represented in SBML Level 3 Version 1 core
- GlcNAc:Man [lysosomal lumen] [lysosomal lumen]: symbol species_8853719; Reactome R-ALL-8853719. Derived from a Reactome SimpleEntity. This is a small compound
- MANBA [lysosomal lumen] [lysosomal lumen]: symbol species_8853711; UniProt O00462 MANBA; Reactome R-HSA-8853711; Reactome R-MMU-8853711; Reactome R-RNO-8853711; Reactome R-CFA-8853711; Reactome R-BTA-8853711; Reactome R-SSC-8853711; Reactome R-DRE-8853711. Derived from a Reactome EntityWithAccessionedSequence. This is a protein
- alpha-D-Man-(1->3)-[alpha-D-Man-(1->3)-[alpha-D-Man-(1->6)]-alpha-D-Man-(1->6)]-beta-D-Man-(1->4)-beta-D-GlcNAc [cytosol] [cytosol]: symbol species_6799543; Reactome R-ALL-6799543. Derived from a Reactome SimpleEntity. This is a small compound
- H2O [lysosomal lumen] [lysosomal lumen]: symbol species_1605715; Reactome R-ALL-1605715. Derived from a Reactome SimpleEntity. This is a small compound

Reactions
1. MAN2C1 hydrolyses GlcNAc (Man)9 to GlcNAc (Man)5: 4 H2O [cytosol] [cytosol] + alpha-D-Man-(1->2)-alpha-D-Man-(1->2)-alpha-D-Man-(1->3)-[alpha-D-Man-(1->2)-alpha-D-Man-(1->3)-[alpha-D-Man-(1->2)-alpha-D-Man-(1->6)]-alpha-D-Man-(1->6)]-beta-D-Man-(1->4)-beta-D-GlcNAc [cytosol] [cytosol] => 4 Man [cytosol] [cytosol] + alpha-D-Man-(1->3)-[alpha-D-Man-(1->3)-[alpha-D-Man-(1->6)]-alpha-D-Man-(1->6)]-beta-D-Man-(1->4)-beta-D-GlcNAc [cytosol] [cytosol]
   catalyst: MAN2C1:Zn2+ [cytosol] [cytosol]
   Reactome R-HSA-6799545, GO:0004559, EC 3.2.1.24, PMID 16848760
   Endoplasmic reticulum-associated degradation of misfolded glycoproteins ensures only functional, correctly folded proteins exit from the endoplasmic reticulum and that misfolded ones are targeted for lysosomal degradation. Misfolded glycoproteins are deglycosylated in the cytosol and the resultant free oligosaccharide can be further hydrolysed by alpha-mannosidase 2C1 (MAN2C1). For example, the oligosaccharide structure GlcNAc (Man)9 is hydrolysed by MAN2C1 to GlcNAc (Man)5, an intermediate structure formed in the N-glycan precursor biosynthesis pathway (Suzuki et al. 2006).
2. MAN2B2 hydrolyses GlcNAc (Man)3 to GlcNAc:Man: alpha-D-Man-(1->3)-[alpha-D-Man-(1->6)]-beta-D-Man-(1->4)-beta-D-GlcNAc [lysosomal lumen] [lysosomal lumen] + H2O [lysosomal lumen] [lysosomal lumen] => 2 Man [lysosomal lumen] [lysosomal lumen] + GlcNAc:Man [lysosomal lumen] [lysosomal lumen]
   catalyst: MAN2B2:Zn2+ [lysosomal lumen] [lysosomal lumen]
   Reactome R-HSA-6799581, GO:0008496, EC 3.2.1.101, PMID 19722277, PMID 16115860
   Endoplasmic reticulum-associated degradation of misfolded glycoproteins ensures only functional, correctly folded proteins exit from the endoplasmic reticulum and that misfolded ones are targeted for lysosomal degradation. Once located to the lysosome, epididymis-specific alpha-mannosidase (MAN2B2) can hydrolyse nondegraded oligosaccharides such as GlcNAc (Man)3 to GlcNAc (Man)2 quickly and GlcNAc (Man)2 to GlcNAc:Man slowly (Park et al. 2005, Venkatesan et al. 2009). MAN2B2 is ubiquitously expressed and belongs to a broad alpha-mannosidase family called class 2 alpha-mannosidases (CAZy glycosylhydrolase family 38, GH38). GH38 members are found in the Golgi complex, lysosomes, and cytosol where they are involved in either glycoprotein biosynthesis or catabolism.
3. MANBA hydrolyses GlcNAc:Man: GlcNAc:Man [lysosomal lumen] [lysosomal lumen] => Man [lysosomal lumen] [lysosomal lumen] + GlcNAc [lysosomal lumen] [lysosomal lumen]
   catalyst: MANBA [lysosomal lumen] [lysosomal lumen]
   Reactome R-HSA-8853710, GO:0004567, EC 3.2.1.25, PMID 9384606, PMID 1576208, PMID 17420068
   Beta-mannosidase (MANBA) is the final exoglycosidase in the degradation pathway for N-linked oligosaccharides of glycoproteins, cleaving the beta-mannoside linkage of the disaccharide Man-1,4-GlcNAc (Alkhayat et al. 1998, Percheron et al. 1992). Defects in MANBA causes beta-mannosidosis (MIM:248510), a lysosomal storage disease of glycoprotein catabolism. A wide range of symptoms are observed, dependent on age of onset. The disease is associated with various degrees of mental retardation in most of the cases, hearing loss and speech impairment, hypotonia, epilepsy and peripheral neuropathy (Alkhayat et al. 1998, Molho-Pessach et al. 2007).
4. MAN2B1 hydrolyses GlcNAc (Man)5 to GlcNAc (Man)3: alpha-D-Man-(1->3)-[alpha-D-Man-(1->3)-[alpha-D-Man-(1->6)]-alpha-D-Man-(1->6)]-beta-D-Man-(1->4)-beta-D-GlcNAc [lysosomal lumen] [lysosomal lumen] + H2O [lysosomal lumen] [lysosomal lumen] => 2 Man [lysosomal lumen] [lysosomal lumen] + alpha-D-Man-(1->3)-[alpha-D-Man-(1->6)]-beta-D-Man-(1->4)-beta-D-GlcNAc [lysosomal lumen] [lysosomal lumen]
   catalyst: MAN2B1:Zn2+ [lysosomal lumen] [lysosomal lumen]
   Reactome R-HSA-8853686, GO:0004559, EC 3.2.1.24, PMID 8910458, PMID 11350179, PMID 10513892, PMID 25762455, PMID 25345101
   Lysosomal alpha-mannosidase (MAN2B1) belongs to a broad alpha-mannosidase family called class 2 alpha-mannosidases (CAZy glycosylhydrolase family 38, GH38). GH38 members are found in the Golgi complex, lysosomes, and cytosol where they are involved in either glycoprotein biosynthesis or catabolism. MAN2B1 (Liao et al. 1996, Berg et al. 1999) is involved in the sequential hydrolysis of mannose oligosaccharides sent to lysosomes for degradation. From the non-reducing end, MAN2B1 catalyses the hydrolysis of alpha(1,2), alpha(1,3) and alpha(1,6) mannosidic linkages (Beccari et al. 1999). Defects in the MAN2B1 gene cause alpha-mannosidosis (MIM:248500), a rare lysosomal storage disease. The disorder is characterised by a range of clinical phenotypes, the major manifestations being mental impair
5. GlcNAc (Man)5 translocates from cytosol to lysosomal lumen: alpha-D-Man-(1->3)-[alpha-D-Man-(1->3)-[alpha-D-Man-(1->6)]-alpha-D-Man-(1->6)]-beta-D-Man-(1->4)-beta-D-GlcNAc [cytosol] [cytosol] => alpha-D-Man-(1->3)-[alpha-D-Man-(1->3)-[alpha-D-Man-(1->6)]-alpha-D-Man-(1->6)]-beta-D-Man-(1->4)-beta-D-GlcNAc [lysosomal lumen] [lysosomal lumen]
   Reactome R-HSA-8853391, GO:0007041, PMID 9008702
   Free oligosaccharides with the structure GlcNAc (Man)5 are transported from the cytosol to the lysosomal lumen by an unknown mechanism (Saint-Pol et al. 1997).